Data on one enzyme class from the literature (BRENDA) (part 7 of 8)
Reaction: D-glucose 6-phosphate + NADP+ = 6-phospho-D-glucono-1,5-lactone + NADPH + H+
Natural substrates and products in Bacillus subtilis: D-glucose 6-phosphate + H2O + NADP+ <=> D-gluconate 6-phosphate + NADPH + H+ (product: 6-phosphoglucono-delta-lactone) [Ujita 1982]
Cofactors in Bacillus subtilis: NAD+ [Ujita 1982]; NADP+ [Ujita 1982]; NADPH [Ujita 1982]
Metals and ions in Bacillus subtilis: Ca2+ (activation) [Ujita 1982]; Mg2+ (activation) [Ujita 1982]; Mn2+ (activation) [Ujita 1982]
Subunits in Bacillus subtilis: dimer (2 * 58000, SDS gel electrophoresis) [Ujita 1982]
Molecular weight in Bacillus subtilis: 58000 Da (2 * 58000, SDS gel electrophoresis) [Ujita 1982]; 118000-120000 Da (sucrose density gradient centrifugation) [Ujita 1982]
pH optimum in Bacillus subtilis: 9.2 [Ujita 1982]
Temperature optimum in Bacillus subtilis: 25 °C (assay at) [Ujita 1982]
Natural substrates and products in Aspergillus parasiticus: D-glucose 6-phosphate + H2O + NADP+ <=> D-gluconate 6-phosphate + NADPH + H+ (product: 6-phosphoglucono-delta-lactone) [Niehaus 1984]
Cofactors in Aspergillus parasiticus: NADP+ [Niehaus 1984]; NADPH [Niehaus 1984]
Inhibitors (-) in Aspergillus parasiticus: Cd2+ [Niehaus 1984]; Co2+ [Niehaus 1984]; Zn2+ [Niehaus 1984]
Source tissue in Aspergillus parasiticus: mycelium [Niehaus 1984]
Subunits in Aspergillus parasiticus: tetramer (4 * 48000, SDS-PAGE) [Niehaus 1984]
Molecular weight in Aspergillus parasiticus: 48000 Da (4 * 48000, SDS-PAGE) [Niehaus 1984]; 180000 Da (gel filtration) [Niehaus 1984]
pH optimum in Aspergillus parasiticus: 7.4 [Niehaus 1984]
Temperature optimum in Aspergillus parasiticus: 30 °C (assay at) [Niehaus 1984]
Substrates and products in Aspergillus nidulans: D-glucose 6-phosphate + H2O + NADP+ <=> D-gluconate 6-phosphate + NADPH + H+ [Wennekes 1993]; no activity with glucose, glucose 1-phosphate, 2-deoxyglucose 6-phosphate, fructose, fructose 6-phosphate, fructose 1,6-diphosphate, mannose, galactose 6-phosphate, NAD+ [Wennekes 1993]
Cofactors in Aspergillus nidulans: NADP+ (absolute specificity) [Wennekes 1993]
KM in Aspergillus nidulans: 0.02 mM for NADPH [Wennekes 1993]; 0.03 mM for NADP+ [Wennekes 1993]; 0.092 mM for D-glucose 6-phosphate [Wennekes 1993]
Specific activity in Aspergillus nidulans: 745 µmol/min/mg (purified enzyme) [Wennekes 1993]
Subunits in Aspergillus nidulans: ? * 60000 + ? * 57000, SDS-PAGE [Wennekes 1993]
Molecular weight in Aspergillus nidulans: 57000 Da (? * 60000 + ? * 57000, SDS-PAGE) [Wennekes 1993]; 60000 Da (? * 60000 + ? * 57000, SDS-PAGE) [Wennekes 1993]; 180000 Da (gel filtration) [Wennekes 1993]
pH optimum in Aspergillus nidulans: 7-9 [Wennekes 1993]
Natural substrates and products in Geobacillus stearothermophilus: D-glucose 6-phosphate + H2O + NADP+ <=> D-gluconate 6-phosphate + NADPH + H+ (product: 6-phosphoglucono-delta-lactone) [Okuno 1985]
Cofactors in Geobacillus stearothermophilus: NAD+ [Okuno 1985]; NADP+ [Okuno 1985]; NADPH [Okuno 1985]
Metals and ions in Geobacillus stearothermophilus: Mg2+ (activation) [Okuno 1985]
Subunits in Geobacillus stearothermophilus: tetramer (4 * 52000, SDS-PAGE) [Okuno 1985]
Molecular weight in Geobacillus stearothermophilus: 52000 Da (4 * 52000, SDS-PAGE) [Okuno 1985]; 200000 Da (gel filtration) [Okuno 1985]
pH optimum in Geobacillus stearothermophilus: 8.5 [Okuno 1985]
Thermal stability in Geobacillus stearothermophilus: 30 °C (1 month) [Okuno 1985]
Storage in Geobacillus stearothermophilus: 30°C, Bacillus stearothermophilus enzyme maintains more than 80% of activity after 1 month [Okuno 1985]
Substrates and products in Aspergillus niger: D-glucose 6-phosphate + NADP+ <=> 6-phospho-D-glucono-1,5-lactone + NADPH + H+ [Wennekes 1993]; no activity with glucose, glucose 1-phosphate, 2-deoxyglucose 6-phosphate, fructose, fructose 6-phosphate, fructose 1,6-diphosphate, mannose, galactose 6-phosphate, NAD+ [Wennekes 1993]
Cofactors in Aspergillus niger: NADP+ (absolute specificity) [Wennekes 1993]
KM in Aspergillus niger: 0.026 mM for NADP+ [Wennekes 1993]; 0.153 mM for D-glucose 6-phosphate [Wennekes 1993]
Specific activity in Aspergillus niger: 790 µmol/min/mg (purified enzyme) [Wennekes 1993]
Subunits in Aspergillus niger: ? * 55000 + ? * 53000, SDS-PAGE [Wennekes 1993]
Molecular weight in Aspergillus niger: 53000 Da (? * 55000 + ? * 53000, SDS-PAGE) [Wennekes 1993]; 55000 Da (? * 55000 + ? * 53000, SDS-PAGE) [Wennekes 1993]; 160000 Da (gel filtration) [Wennekes 1993]
pH optimum in Aspergillus niger: 7-9 [Wennekes 1993]
Natural substrates and products in Schizosaccharomyces pombe: D-glucose 6-phosphate + H2O + NADP+ -> D-gluconate 6-phosphate + NADPH + H+ [Tsai 1998]
Substrates and products in Schizosaccharomyces pombe: no activity with D-glucose, D-ribose, D-fructose-6-phosphate, D-ribose-5-phosphate [Tsai 1998]
Cofactors in Schizosaccharomyces pombe: NADP+ (high preference for) [Tsai 1998]
Inhibitors (-) in Schizosaccharomyces pombe: ATP [Tsai 1998]; GTP [Tsai 1998]; NADP+ (at high concentration, dead-end ternary complexes are formed) [Tsai 1998]; NADPH [Tsai 1998]
Specific activity in Schizosaccharomyces pombe: steady state kinetics [Tsai 1998]
Subunits in Schizosaccharomyces pombe: dimer (2 * 57000, SDS-PAGE) [Tsai 1998]
Molecular weight in Schizosaccharomyces pombe: 57000 Da (2 * 57000, SDS-PAGE) [Tsai 1998]; 112000 Da (gel filtration) [Tsai 1998]
Natural substrates and products in Dictyostelium discoideum: D-glucose 6-phosphate + H2O + NADP+ -> D-gluconate 6-phosphate + NADPH + H+ (product: 6-phosphoglucono-delta-lactone) [Reimers 1993]
Substrates and products in Dictyostelium discoideum: D-glucose 6-phosphate + H2O + NADP+ => D-gluconate 6-phosphate + NADPH + H+ (product: 6-phosphoglucono-delta-lactone) [Reimers 1993]
Cofactors in Dictyostelium discoideum: NADP+ (absolute specificity) [Reimers 1993]
Inhibitors (-) in Dictyostelium discoideum: NADPH [Reimers 1993]
KM in Dictyostelium discoideum: 0.011 mM for NADP+ [Reimers 1993]; 0.04 mM for D-glucose 6-phosphate [Reimers 1993]
Specific activity in Dictyostelium discoideum: 54.1 µmol/min/mg (purified enzyme) [Reimers 1993]
pH optimum in Dictyostelium discoideum: 7.6-10 [Reimers 1993]
pH range in Dictyostelium discoideum: 6.5-10 [Reimers 1993]
Storage in Dictyostelium discoideum: 4°C, purified 650fold, several weeks [Reimers 1993]
Cofactors in Cucumis sativus: NADPH [Hyskova 2017]
Expression in Cucumis sativus: down-regulated (immediately following application of hypoosmotic stress, the activity of the enzyme in leaves decreases compared to plants grown in soil. After 3 days, a defense response appears in the form of substantially (7.4fold) increased specific activities in hypoosmotically stressed leaves) [Hyskova 2017]; up-regulated (immediately following application of hypoosmotic stress, the activity of the enzyme in leaves decreases compared to plants grown in soil. After 3 days, a defense response appears in the form of substantially (7.4fold) increased specific activities in hypoosmotically stressed leaves) [Hyskova 2017]; up-regulated (plants exposed to salt stress for three days exhibit significantly (3.5fold) increased specific activity in leaves compared to non-stressed controls grown in soil) [Hyskova 2017]
Source tissue in Cucumis sativus: leaf [Hyskova 2017]; root [Hyskova 2017]
pH optimum in Cucumis sativus: 7.8 (assay at) [Hyskova 2017]
Temperature optimum in Cucumis sativus: 20 °C (assay at) [Hyskova 2017]
Natural substrates and products in Pseudomonas sp.: D-glucose 6-phosphate + H2O + NADP+ <=> D-gluconate 6-phosphate + NADPH + H+ (product: 6-phosphoglucono-delta-lactone) [Ben-Bassat 1980]
Cofactors in Pseudomonas sp.: NAD+ [Ben-Bassat 1980]; NADP+ [Ben-Bassat 1980]; NADPH [Ben-Bassat 1980]
Inhibitors (-) in Pseudomonas sp.: ATP [Ben-Bassat 1980]; NADH [Ben-Bassat 1980]
Molecular weight in Pseudomonas sp.: 150000 Da (gel filtration) [Ben-Bassat 1980]
pH optimum in Pseudomonas sp.: 8.5-9.5 [Ben-Bassat 1980]
Temperature optimum in Pseudomonas sp.: 30 °C (assay at) [Ben-Bassat 1980]
Natural substrates and products in Zea mays: D-glucose 6-phosphate + H2O + NADP+ <=> D-gluconate 6-phosphate + NADPH + H+ (product: 6-phosphoglucono-delta-lactone) [Valenti 1984]
Inhibitors (-) in Zea mays: ADP [Valenti 1984]; ATP [Valenti 1984]
Localisation in Zea mays: chloroplast [Valenti 1984]; cytoplasm [Valenti 1984]
Source tissue in Zea mays: leaf [Valenti 1984]
Subunits in Zea mays: dimer (2 * 54000, SDS-PAGE) [Valenti 1984]
Molecular weight in Zea mays: 54000 Da (2 * 54000, SDS-PAGE) [Valenti 1984]; 114000 Da (dimer dimerization to MW 209000 in presence of NADP+, gel filtration) [Valenti 1984]
Natural substrates and products in Penicillium duponti: D-glucose 6-phosphate + H2O + NADP+ <=> D-gluconate 6-phosphate + NADPH + H+ (product: 6-phosphoglucono-delta-lactone) [Shepherd 1975]
Cofactors in Penicillium duponti: NADP+ [Shepherd 1975]; NADPH [Shepherd 1975]
Molecular weight in Penicillium duponti: 126000 Da (gel filtration) [Shepherd 1975]
pH optimum in Penicillium duponti: 8-9 [Shepherd 1975]
Temperature optimum in Penicillium duponti: 25 °C (assay at) [Shepherd 1975]
pH stability in Penicillium duponti: 5.4-7 (highest stability) [Shepherd 1975]
Storage in Penicillium duponti: -20°C or -40°C, impure state, more than 1 week [Shepherd 1975]
Metals and ions in Anabaena sp.: Mg2+ (required) [Schaeffer 1978]
Inhibitors (-) in Anabaena sp.: ATP [Schaeffer 1978]; NADPH [Schaeffer 1978]; Ribulose 1,5-diphosphate [Schaeffer 1978]
Molecular weight in Anabaena sp.: 118000-120000 Da (three principal forms with MW of 120000 Da, 240000 Da and 345000 Da, gel electrophoresis) [Schaeffer 1978]; 240000 Da (three principal forms with MW of 120000 Da, 240000 Da and 345000 Da, gel electrophoresis) [Schaeffer 1978]; 345000 Da (three principal forms with MW of 120000 Da, 240000 Da and 345000 Da, gel electrophoresis) [Schaeffer 1978]
pH optimum in Anabaena sp.: 7.4 [Schaeffer 1978]
Natural substrates and products in Agaricus bisporus: D-glucose 6-phosphate + H2O + NADP+ -> D-gluconate 6-phosphate + NADPH + H+ (product: 6-phosphoglucono-delta-lactone) [Hammond 1985]
Inhibitors (-) in Agaricus bisporus: NADPH [Hammond 1985]; palmitoyl-CoA [Hammond 1985]
Subunits in Agaricus bisporus: dimer (2 * 55300, SDS-PAGE) [Hammond 1985]
Molecular weight in Agaricus bisporus: 55300 Da (2 * 55300, SDS-PAGE) [Hammond 1985]; 138000 Da (gel filtration) [Hammond 1985]
pH optimum in Agaricus bisporus: 7.4 [Hammond 1985]
Temperature optimum in Agaricus bisporus: 30 °C (assay at) [Hammond 1985]
Substrates and products in Leishmania mexicana: D-glucose 6-phosphate + NADP+ -> D-glucono-1,5-lactone 6-phosphate + NADPH + H+ [Cordeiro 2009]
Inhibitors (-) in Leishmania mexicana: is not inhibited by dehydroepiandrosterone and epiandrosterone [Cordeiro 2009]
KM in Leishmania mexicana: 0.0121 mM for NADP+ [Cordeiro 2009]; 0.0745 mM for D-glucose 6-phosphate [Cordeiro 2009]
kcat in Leishmania mexicana: 22.2 s-1 for D-glucose 6-phosphate [Cordeiro 2009]
Cloning in Leishmania mexicana: N-terminally His-tagged recombinant G6PDH expressed in Escherichia coli BL21 transformed with recombinant pET28 plasmid [Cordeiro 2009]
Purification in Leishmania mexicana: to homogeneity by a single nickel affinity chromatographic step [Cordeiro 2009]
Natural substrates and products in Leuconostoc mesenteroides: D-glucose 6-phosphate + NADP+ -> D-glucono-1,5-lactone 6-phosphate + NADPH + H+ [Zhu 2011]
Substrates and products in Leuconostoc mesenteroides: no activity with other sugars, such as fructose-6-phosphate, glucose-1-phosphate, ribulose 5-phosphate, and ribose 5-phosphate [Zhu 2011]
Cofactors in Leuconostoc mesenteroides: NADP+ [Zhu 2011]
Function in Leuconostoc mesenteroides: development and optimization of a specific colorimetric assay whereby the NADPH generated reduces the tetrazolium salt WST-1, i.e 2-(4-indophenyl)-3-(4-nitrophenyl)-5-(2,4-disulfophenyl-2H tetrazolium), to water-soluble yellow-colored formazan with 1-methoxy-5-methylphenazium methylsulfate as an electron carrier [Zhu 2011]
Source tissue in Leuconostoc mesenteroides: commercial preparation [Zhu 2011]
pH optimum in Leuconostoc mesenteroides: 7.8-8.5 [Zhu 2011]
Temperature optimum in Leuconostoc mesenteroides: 22 °C (assay at room temperature) [Zhu 2011]
Natural substrates and products in Candida maltosa: D-glucose 6-phosphate + H2O + NADP+ <=> D-gluconate 6-phosphate + NADPH + H+ (product: 6-phosphoglucono-delta-lactone) [Röber 1984]
Cofactors in Candida maltosa: NADP+ [Röber 1984]; NADPH [Röber 1984]
Inhibitors (-) in Candida maltosa: ATP [Röber 1984]; glyoxylate [Röber 1984]; isocitrate [Röber 1984]
pH optimum in Candida maltosa: 8-8.2 [Röber 1984]
Natural substrates and products in Azotobacter vinelandii: D-glucose 6-phosphate + H2O + NADP+ <=> D-gluconate 6-phosphate + NADPH + H+ (sigmoidal relationship in cofactor binding) [Anderson 1997]
Cofactors in Azotobacter vinelandii: NAD+ [Anderson 1997]; NADP+ [Anderson 1997]
Activators (+) in Azotobacter vinelandii: glucosamine 6-phosphate [Anderson 1997]
Inhibitors (-) in Azotobacter vinelandii: palmitoyl-CoA (non-competitive) [Anderson 1997]
Subunits in Azotobacter vinelandii: tetramer (4 * 52000, SDS-PAGE) [Anderson 1997]
Molecular weight in Azotobacter vinelandii: 52000 Da (4 * 52000, SDS-PAGE) [Anderson 1997]
Substrates and products in Fragaria x ananassa: D-glucose 6-phosphate + NADP+ -> NADPH + ? (assay at pH 7.4) [Cao 2010]
Activators (+) in Fragaria x ananassa: S-methyl 1,2,3-benzothiadiazole-7-carbothioate (treatment of fruits) [Cao 2010]
Specific activity in Fragaria x ananassa: 22.2 µmol/min/mg (untreated fruits) [Cao 2010]; 36.3 µmol/min/mg (fruits treated with benzo-thiadiaziole-7-carbothioic acid S-methyl ester) [Cao 2010]
pH optimum in Fragaria x ananassa: 7.4 (assay at) [Cao 2010]
Natural substrates and products in Oryza sativa: D-glucose 6-phosphate + NADP+ -> 6-phospho-D-glucono-1,5-lactone + NADPH + H+ [Zhang 2013]
Cofactors in Oryza sativa: NADP+ [Zhang 2013]
Function in Oryza sativa: physiological function (glucose-6-phosphate dehydrogenase acts as a regulator of cell redox balance in rice suspension cells under salt stress) [Zhang 2013]
Expression in Oryza sativa: down-regulated (enzyme activity decreases in the presence of 80 mM NaCl on day 2) [Zhang 2013]; up-regulated (enzyme expression is slightly induced by D-glucose) [Zhang 2013]
Natural substrates and products in Corynebacterium glutamicum: D-glucose 6-phosphate + NADP+ -> 6-phospho-D-glucono-1,5-lactone + NADPH + H+ [Shi 2013]
Cofactors in Corynebacterium glutamicum: NADP+ [Shi 2013]
Function in Corynebacterium glutamicum: physiological function (enzyme overexpression improves NADPH Supply and L-isoleucine biosynthesis) [Shi 2013]
Cloning in Corynebacterium glutamicum: expressed in Corynebacterium glutamicum JHI3-156 [Shi 2013]
Substrates and products in Phragmites australis: G6PDH plays a critical role in maintaining cellular reduced glutathione levels under long-term salt stress in plants. NADPH, produced by G6PDH, not only acts as the reducing potential for the output of reduced glutathione, but is involved in the activity of plasma membrane NADPH oxidase under salt stress, which results in hydrogen peroxide accumulation [Wang 2008c]
Activators (+) in Phragmites australis: H2O2 (H2O2, produced under salt stress, induces increased G6PDH activity and the enzymes of glutathione cycle, which concomitantly results in an increased reduced glutathione contents) [Wang 2008c]
Source tissue in Phragmites australis: callus (glucose-6-phosphate dehydrogenase plays a central role in modulating reduced glutathione levels in reed callus under salt stress) [Wang 2008a]
Substrates and products in Polygonum cognatum: D-glucose 6-phosphate + NADP+ -> D-glucono-1,5-lactone 6-phosphate + NADPH + H+ [Demir 2009]
Cofactors in Polygonum cognatum: NADP+ [Demir 2009]
Source tissue in Polygonum cognatum: leaf [Demir 2009]
Purification in Polygonum cognatum: by homogenate precipitation, ammonium sulfate precipitation and ion exchange chromatography, at 4°C, 124.8fold, with a yield of 57.6% [Demir 2009]
Substrates and products in Pseudomonas aeruginosa: D-glucose 6-phosphate + NADP+ -> D-glucono-1,5-lactone 6-phosphate + NADPH + H+ [Buch 2008]
Specific activity in Pseudomonas aeruginosa: 0.045 µmol/min/mg (cells grown on a phosphate-deficient medium TRP) [Buch 2008]; 0.09 µmol/min/mg (cells grown on a phosphate-sufficient minimal medium M9) [Buch 2008]
Specific activity in Moniliella megachiliensis: 3.7 µmol/min/mg [Sawada 2009]
Function in Moniliella megachiliensis: physiological function (part of pentose phosphate pathway) [Sawada 2009]
Application in Moniliella megachiliensis: industry (production of abundant intermediates for industrially erythritol production) [Sawada 2009]
Source tissue in Kluyveromyces lactis: culture condition (KlZWF1 is constitutively expressed. Its deletion leads to increased sensitivity to hydrogen peroxide on glucose. The Klzwf1DELTA strain has a reduced biomass yield on fermentative carbon sources as well as on lactate and glycerol) [Saliola 2007]
Subunits in Kluyveromyces lactis: tetramer (partial dimerization of the G6PDH tetramer on ethanol) [Saliola 2007]
Subunits in Bos indicus: x * 59500, calculated from sequence [Kumar 2008]
Molecular weight in Bos indicus: 59500 Da (x * 59500, calculated from sequence) [Kumar 2008]
Natural substrates and products in Escherichia coli DF82: D-glucose 6-phosphate + NADP+ -> 6-phospho-D-glucono-1,5-lactone + NADPH + H+ [Banerjee 1972]
Substrates and products in Escherichia coli DF82: D-glucose 6-phosphate + NAD+ -> 6-phospho-D-glucono-1,5-lactone + NADH + H+ [Banerjee 1972]; the following substances, 1 mM, are not substrates when substituted for D-glucose 6-phosphate: D-glucose 6-phosphate, D-fructose 1-phosphate, D-gluconate 6-phosphate, D-galactose 6-phosphate, D-ribose 5-phosphate, and D-glucose [Banerjee 1972]
Natural substrates and products in Escherichia coli K-10: D-glucose 6-phosphate + NADP+ -> 6-phospho-D-glucono-1,5-lactone + NADPH + H+ [Banerjee 1972]
Substrates and products in Escherichia coli K-10: D-glucose 6-phosphate + NAD+ -> 6-phospho-D-glucono-1,5-lactone + NADH + H+ [Banerjee 1972]; the following substances, 1 mM, are not substrates when substituted for D-glucose 6-phosphate: D-glucose 6-phosphate, D-fructose 1-phosphate, D-gluconate 6-phosphate, D-galactose 6-phosphate, D-ribose 5-phosphate, and D-glucose [Banerjee 1972]
Natural substrates and products in Escherichia coli B / ATCC 11303: D-glucose 6-phosphate + NADP+ -> 6-phospho-D-glucono-1,5-lactone + NADPH + H+ (oxidative pentose pathway) [Sanwal 1970]; D-glucose 6-phosphate + NADP+ -> 6-phospho-D-glucono-1,5-lactone + NADPH + H+ (the enzyme is involved pentose biosynthesis) [Cavalieri 1973]
Substrates and products in Escherichia coli B / ATCC 11303: D-glucose 6-phosphate + NADP+ -> 6-phospho-D-glucono-1,5-lactone + NADPH + H+ [Sanwal 1970, Cavalieri 1973]
Source tissue in Sparus aurata: liver daily rhythm of G6PDH activity follows a seasonal pattern [Gomez-Milan 2007]
Source tissue in Phaseolus vulgaris: root (glucose-6-phosphate dehydrogenase plays a pivotal role in nitric oxide-involved defense against oxidative stress under salt stress in red kidney bean roots) [Liu 2007]
Application in Bacillus licheniformis: synthesis bacitracin, a kind of cyclic peptide antibiotic mainly produced by Bacillus, has wide ranges of applications. The bacitracin production is enhanced by by NADPH generation via overexpressing glucose-6-phosphate dehydrogenase Zwf in Bacillus licheniformis Bacillus licheniformis [Zhu 2019]
Natural substrates and products in Pseudomonas sp. C: D-glucose 6-phosphate + H2O + NADP+ <=> D-gluconate 6-phosphate + NADPH + H+ (product: 6-phosphoglucono-delta-lactone) [Ben-Bassat 1980]

Natural substrates and products in Schizosaccharomyces pombe NCYC 132S2-2: D-glucose 6-phosphate + H2O + NADP+ -> D-gluconate 6-phosphate + NADPH + H+ [Tsai 1998]
Substrates and products in Schizosaccharomyces pombe NCYC 132S2-2: no activity with D-glucose, D-ribose, D-fructose-6-phosphate, D-ribose-5-phosphate [Tsai 1998]
Natural substrates and products in Pseudomonas fluorescens 13525: D-glucose 6-phosphate + NADP+ -> D-glucono-1,5-lactone 6-phosphate + NADPH + H+ [Beriault 2005]
Natural substrates and products in Saccharomyces cerevisiae W303-181: D-glucose 6-phosphate + NADP+ + H2O -> D-gluconate 6-phosphate + NADPH + H+ [Martins das Neves 2005]
Natural substrates and products in Meyerozyma guilliermondii FTI 20037: D-glucose 6-phosphate + NADP+ -> D-glucono-1,5-lactone 6-phosphate + NADPH + H+ [Gurpilhares 2006]
Substrates and products in Trypanosoma brucei 427: D-glucose 6-phosphate + NADP+ -> D-glucono-1,5-lactone 6-phosphate + NADPH + H+ [Cordeiro 2009]
Substrates and products in Pseudomonas aeruginosa P4: D-glucose 6-phosphate + NADP+ -> D-glucono-1,5-lactone 6-phosphate + NADPH + H+ [Buch 2008]

Enzyme: EC 1.1.1.49: glucose-6-phosphate dehydrogenase (NADP+).
Protein in Bacillus subtilis: studied in [Ujita 1982]
Protein in Aspergillus parasiticus: studied in [Niehaus 1984]
Protein in Aspergillus nidulans: studied in [Wennekes 1993]
Protein in Geobacillus stearothermophilus: studied in [Okuno 1985]
Protein in Aspergillus niger: studied in [Wennekes 1993]
Protein in Schizosaccharomyces pombe: studied in [Tsai 1998]
Protein in Dictyostelium discoideum: studied in [Reimers 1993]
Protein in Cucumis sativus: studied in [Hyskova 2017]
Names used in Cucumis sativus: G6PDH [Hyskova 2017]; glucose-6-phosphate dehydrogenase [Hyskova 2017]
Protein in Pseudomonas sp.: C [Ben-Bassat 1980]
Protein in Zea mays: studied in [Valenti 1984]
Protein in Penicillium duponti: studied in [Shepherd 1975]
Protein in Anabaena sp.: studied in [Schaeffer 1978]
Protein in Agaricus bisporus: studied in [Hammond 1985]
Protein in Leishmania mexicana: studied in [Cordeiro 2009]
Names used in Leishmania mexicana: G6PDH [Cordeiro 2009]
Protein in Leuconostoc mesenteroides: studied in [Zhu 2011]
Names used in Leuconostoc mesenteroides: G6PD [Zhu 2011]
Protein in Candida maltosa: studied in [Röber 1984]
Protein in Azotobacter vinelandii: studied in [Anderson 1997]
Protein in Fragaria x ananassa: studied in [Cao 2010]
Names used in Fragaria x ananassa: G6PDH [Cao 2010]; glucose-6-phosphate dehydrogenase [Cao 2010]
Protein in Oryza sativa: cultivar Nipponbare [Zhang 2013]
Names used in Oryza sativa: G6PDH [Zhang 2013]; glucose-6-phosphate dehydrogenase [Zhang 2013]
Protein in Corynebacterium glutamicum: subsp. lactofermentum [Shi 2013]
Names used in Corynebacterium glutamicum: glucose-6-phosphate dehydrogenase [Shi 2013]; Zwf [Shi 2013]
Protein in Phragmites australis: studied in [Wang 2008a]; dune reed [Wang 2008c]
Names used in Phragmites australis: G6PDH [Wang 2008a, Wang 2008c]
Protein in Polygonum cognatum: studied in [Demir 2009]
Names used in Polygonum cognatum: G6PD [Demir 2009]
Protein in Pseudomonas aeruginosa: soil-isolate [Buch 2008]
Names used in Pseudomonas aeruginosa: G-6-PDH [Buch 2008]; glucose-6-phosphate dehydrogenase [Buch 2008]
Protein in Moniliella megachiliensis: and strain 124A [Sawada 2009]
Names used in Moniliella megachiliensis: G6PDH [Sawada 2009]; glucose-6-phosphate dehydrogenase [Sawada 2009]
Protein in Kluyveromyces lactis: studied in [Saliola 2007]
Names used in Kluyveromyces lactis: G6PDH [Saliola 2007]; KlZWF1 [Saliola 2007]
Protein in Bos indicus: studied in [Kumar 2008]
Names used in Bos indicus: G6PD [Kumar 2008]
Protein in Escherichia coli DF82: high-level glucose-6-phosphate dehydrogenase strain [Banerjee 1972]
Protein in Escherichia coli K-10: studied in [Banerjee 1972]
Protein in Escherichia coli B / ATCC 11303: studied in [Sanwal 1970, Cavalieri 1973]
Protein in Sparus aurata: studied in [Gomez-Milan 2007]
Names used in Sparus aurata: G6PDH [Gomez-Milan 2007]
Protein in Phaseolus vulgaris: studied in [Liu 2007]
Names used in Phaseolus vulgaris: G-6-PDH [Liu 2007]
Protein in Bacillus licheniformis: studied in [Zhu 2019]
Names used in Bacillus licheniformis: glucose-6-phosphate dehydrogenase Zwf [Zhu 2019]
Protein in Pseudomonas sp. C: C [Ben-Bassat 1980]
Protein in Pseudomonas fluorescens 13525: studied in [Beriault 2005]
Protein in Saccharomyces cerevisiae W303-181: constitutive enzyme [Martins das Neves 2005]
Protein in Meyerozyma guilliermondii FTI 20037: studied in [Gurpilhares 2006]
Protein in Trypanosoma brucei 427: 427 strain [Cordeiro 2009]
Protein in Pseudomonas aeruginosa P4: soil-isolate [Buch 2008]

References:
[Ben-Bassat 1980] Ben-Bassat, A.; Goldberg, I. Purification and properties of glucose-6-phosphate dehydrogenase (NADP+/NAD+) and 6-phosphogluconate dehydrogenase (NADP+/NAD+) from methanol-grown Pseudomonas C (1980), Biochim. Biophys. Acta, 611, 1-10.
[Shepherd 1975] Shepherd, M.G. Glucose-6-phosphate dehydrogenase from Penicillium duponti (1975), Methods Enzymol., 41, 201-205.
[Schaeffer 1978] Schaeffer, F.; Stanier, R.Y. Glucose-6-phosphate dehydrogenase of Anabaena sp.. Kinetic and molecular properties (1978), Arch. Microbiol., 116, 9-19.
[Ujita 1982] Ujita, S.; Kimura, K. Glucose-6-phosphate dehydrogenase, vegetative and spore Bacillus subtilis (1982), Methods Enzymol., 89, 258-261.
[Niehaus 1984] Niehaus, W.G.; Dilts, R.P.; Arch. Biochem. Biophys. 228, 113-119 (1984) Purification and characterization of glucose-6-phosphate dehydrogenase from Aspergillus parasiticus
[Valenti 1984] Valenti, V.; Stanghellini, M.A.; Pupillo, P. Glucose 6-phosphate dehydrogenase isozymes of maize leaves (1984), Plant Physiol., 75, 521-526.
[Röber 1984] Röber, B.; Stolle, J.; Reuter, G. Eigenschaften der Glucose-6-phosphat-Dehydrogenase aus der Hefe Candida maltosa II (1984), Z. Allg. Mikrobiol., 24, 629-636.
[Hammond 1985] Hammond, J.B.W. Glucose-6-phosphate dehydrogenase from Agaricus bisporus: purification and properties (1985), J. Gen. Microbiol., 131, 321-328.
[Okuno 1985] Okuno, H.; Nagata, K.; Nakajima, H. Purification and properties of glucose-6-phosphate dehydrogenase from Bacillus stearothermophilus (1985), J. Appl. Biochem., 7, 192-201.
[Anderson 1997] Anderson, B.M.; Wise, D.J.; Anderson, C.D. Azotobacter vinelandii glucose 6-phosphate dehydrogenase properties of NAD- and NADP-linked reactions (1997), Biochim. Biophys. Acta, 1340, 268-276.
[Wennekes 1993] Wennekes, L.M.J.; Goosen, T.; Van den Broek, P.J.M.; Van den Broek, H.W.J. Purification and characterization of glucose-6-phosphate dehydrogenase from Aspergillus niger and Aspergillus nidulans (1993), J. Gen. Microbiol., 139, 2793-2800.
[Tsai 1998] Tsai, C.S.; Chen, Q. Purification and kinetic characterization of hexokinase and glucose-6-phosphate dehydrogenase from Schizosaccharomyces pombe (1998), Biochem. Cell Biol., 76, 107-113.
[Reimers 1993] Reimers, J.M.; Huang, Q.; Albe, K.R.; Wright, B.E. Purification and kinetic characterization of glucose-6-phosphate dehydrogenase from Dictyostelium discoideum (1993), Exp. Mycol., 17, 1-6.
[Beriault 2005] Beriault, R.; Chenier, D.; Singh, R.; Middaugh, J.; Mailloux, R.; Appanna, V. Detection and purification of glucose 6-phosphate dehydrogenase, malic enzyme, and NADP-dependent isocitrate dehydrogenase by blue native polyacrylamide gel electrophoresis (2005), Electrophoresis, 26, 2892-2897.
[Martins das Neves 2005] Martins das Neves, L.C.; Pessoa, A.; Vitolo, M. Production of glucose 6-phosphate dehydrogenase from genetically modified Saccharomyces cerevisiae grown by batch fermentation process (2005), Biotechnol. Prog., 21, 1136-1139.
[Gurpilhares 2006] Gurpilhares, D.B.; Pessoa, A.; Roberto, I.C. Glucose-6-phosphate dehydrogenase and xylitol production by Candida guilliermondii FTI 20037 using statistical experimental design (2006), Process Biochem., 41, 631-637.
[Kumar 2008] Kumar, G.V.; Srinivas, G.; Sharma, A.; Suryanarayana, V.V.; Kumar, P.R.; Bhattacharya, T.K.; Mitra, A. Sequencing, characterization and genetic variation of the Bos indicus glucose-6-phosphate-dehydrogenase gene (2008), DNA Seq., 19, 37-43.
[Saliola 2007] Saliola, M.; Scappucci, G.; De Maria, I.; Lodi, T.; Mancini, P.; Falcone, C. Deletion of the glucose-6-phosphate dehydrogenase gene KlZWF1 affects both fermentative and respiratory metabolism in Kluyveromyces lactis (2007), Eukaryot. Cell, 6, 19-27.
[Gomez-Milan 2007] Gomez-Milan, E.; Sanchez-Muros Lozano, M.J. Daily and annual variations of the hepatic glucose 6-phosphate dehydrogenase activity and seasonal changes in the body fats of the gilthead seabream Sparus aurata (2007), J. Exp. Zool. A, 307A, 516-526.
[Liu 2007] Liu, Y.; Wu, R.; Wan, Q.; Xie, G.; Bi, Y. Glucose-6-phosphate dehydrogenase plays a pivotal role in nitric oxide-involved defense against oxidative stress under salt stress in red kidney bean roots (2007), Plant Cell Physiol., 48, 511-522.
[Wang 2008a] Wang, X.; Ma, Y.; Huang, C.; Wan, Q.; Li, N.; Bi, Y. Glucose-6-phosphate dehydrogenase plays a central role in modulating reduced glutathione levels in reed callus under salt stress (2008), Planta, 227, 611-623.
[Demir 2009] Demir, H.; Beydemir, S.; Ciftci, M. Purification, characterization and kinetic properties of glucose 6-phosphate dehydrogenase from Polygonum cognatum Meissn leaves (2009), Asian J. Chem., 21, 517-527.
[Cordeiro 2009] Cordeiro, A.T.; Thiemann, O.H.; Michels, P.A. Inhibition of Trypanosoma brucei glucose-6-phosphate dehydrogenase by human steroids and their effects on the viability of cultured parasites (2009), Bioorg. Med. Chem., 17, 2483-2489.
[Wang 2008c] Wang, X.; Ma, Y.; Huang, C.; Li, J.; Wan, Q.; Bi, Y. Involvement of glucose-6-phosphate dehydrogenase in reduced glutathione maintenance and hydrogen peroxide signal under salt stress (2008), Plant Signal. Behav., 3, 394-395.
[Buch 2008] Buch, A.; Archana, G.; Naresh Kumar, G. Metabolic channeling of glucose towards gluconate in phosphate-solubilizing Pseudomonas aeruginosa P4 under phosphorus deficiency (2008), Res. Microbiol., 159, 635-642.
[Cao 2010] Cao, S.; Hu, Z.; Zheng, Y.; Lu, B. Effect of BTH on anthocyanin content and activities of related enzymes in Strawberry after harvest (2010), J. Agric. Food Chem., 58, 5801-5805.
[Sawada 2009] Sawada, K.; Taki, A.; Yamakawa, T.; Seki, M. Key role for transketolase activity in erythritol production by Trichosporonoides megachiliensis SN-G42 (2009), J. Biosci. Bioeng., 108, 385-390.
[Zhu 2011] Zhu, A.; Romero, R.; Petty, H.R. An enzymatic colorimetric assay for glucose-6-phosphate (2011), Anal. Biochem., 419, 266-270.
[Banerjee 1972] Banerjee, S.; Fraenkel, D.G. Glucose-6-phosphate dehydrogenase from Escherichia coli and from a "high-level" mutant (1972), J. Bacteriol., 110, 155-160.
[Sanwal 1970] Sanwal, B.D. Regulatory mechanisms involving nicotinamide adenine nucleotides as allosteric effectors. 3. Control of glucose 6-phosphate dehydrogenase (1970), J. Biol. Chem., 245, 1626-1631.
[Cavalieri 1973] Cavalieri, R.L.; Sable, H.Z. Enzymes of pentose biosynthesis. II. Evidence that the proposed control of glucose 6-phosphate dehydrogenase by reduced diphosphopyridine nucleotide is an instrumental artifact (1973), J. Biol. Chem., 248, 2815-2817.
[Shi 2013] Shi, F.; Li, K.; Huan, X.; Wang, X. Expression of NAD(H) kinase and glucose-6-phosphate dehydrogenase improve NADPH supply and L-isoleucine biosynthesis in Corynebacterium glutamicum ssp. lactofermentum (2013), Appl. Biochem. Biotechnol., 171, 504-521.
[Zhang 2013] Zhang, L.; Liu, J.; Wang, X.; Bi, Y. Glucose-6-phosphate dehydrogenase acts as a regulator of cell redox balance in rice suspension cells under salt stress (2013), Plant Growth Regul., 69, 139-148.
[Zhu 2019] Zhu, S.; Cai, D.; Liu, Z.; Zhang, B.; Li, J.; Chen, S.; Ma, X. Enhancement of bacitracin production by NADPH generation via overexpressing glucose-6-phosphate dehydrogenase Zwf in Bacillus licheniformis (2019), Appl. Biochem. Biotechnol., 187, 1502-1514 .
[Hyskova 2017] Hyskova, V.; Pliskova, V.; Cerveny, V.; Ryslava, H. NADP-dependent enzymes are involved in response to salt and hypoosmotic stress in cucumber plants (2017), Gen. Physiol. Biophys., 36, 247-258 .